Candidate Homo sapiens genes, from OCR of the figure and alias matching: MTCO2P12, IRF6, TLR4, ADCY3, PRKAR1A, PRKAR1B, PRKAR2A, PRKAR2B, PRKACA, PRKACB, PRKACG, NFKB1, CREB1, CREB3, CREB5, CREB3L1, CREB3L2, CREB3L3, CREB3L4, CREM, ATF1, ATF2, IL6

Caption: The proposed rapidly induced second messenger– and CREB-mediated pathway (dark line) as well as the classical NF-κB (grey line) are shown. Both pathways are triggered by TLR4. P, phosphorylation; R and C, regulatory and catalytic subunits of PKA.
Paper: A Novel TLR4-Mediated Signaling Pathway Leading to IL-6 Responses in Human Bladder Epithelial Cells. Jeongmin Song, et al. PLoS Pathog. 2007 Apr;3(4):e60. PMC1857715, F8
Pathway figure: Novel TLR4-Mediated Signaling Pathway Leading to IL-6 Responses in Human Bladder Epithelial Cells
